dactylorhin A
Mus musculus, Comparative Toxicogenomics Database, MeSH C000588443

Effects on cell and tissue processes:
- dactylorhin A results in decreased cellular metabolic process, in Hepatocytes, Cell Line, Transformed (PMID 39862944)
